Dehydroascorbic Acid
Homo sapiens, Comparative Toxicogenomics Database, MeSH D003683

Dehydroascorbic Acid results in increased expression of protein:
- BCL2, CAT, SOD2 (PMID 20166893)

Dehydroascorbic Acid affects the localization of protein:
- CYCS (PMID 20166893)

Interactions in context:
- [Dehydroascorbic Acid co-treated with Lipopolysaccharides] results in increased expression of BCL2 protein (PMID 20166893)
- Dehydroascorbic Acid promotes the reaction [Arsenic Trioxide results in increased activity of CASP3 protein] (PMID 16951922)
- Dehydroascorbic Acid promotes the reaction [Etoposide results in increased activity of CASP3 protein] (PMID 16951922)
- Cytochalasin B inhibits the reaction [Dehydroascorbic Acid results in increased expression of CAT protein] (PMID 20166893)
- [Dehydroascorbic Acid co-treated with Lipopolysaccharides] results in increased expression of CAT protein (PMID 20166893)
- [Buthionine Sulfoximine co-treated with Dehydroascorbic Acid] promotes the reaction [cupric oxide results in increased expression of HMOX1 mRNA] (PMID 19683516)
- Dehydroascorbic Acid promotes the reaction [Copper Sulfate results in increased expression of HMOX1 mRNA] (PMID 19683516)
- Dehydroascorbic Acid promotes the reaction [cupric oxide results in increased expression of HMOX1 mRNA] (PMID 19683516)
- [monocrystalline iron oxide nanoparticle co-treated with Buthionine Sulfoximine co-treated with Dehydroascorbic Acid] results in increased expression of HMOX1 mRNA (PMID 19683516)
- [monocrystalline iron oxide nanoparticle co-treated with Dehydroascorbic Acid] results in increased expression of HMOX1 mRNA (PMID 19683516)
- Dehydroascorbic Acid inhibits the reaction [IL1B results in increased chemical synthesis of 8-epi-prostaglandin F2alpha] (PMID 16529823)
- SLC2A1 mRNA affects the uptake of Dehydroascorbic Acid (PMID 16142743)
- SLC2A1 protein mutant form results in decreased transport of Dehydroascorbic Acid (PMID 11603379)
- SLC2A2 protein results in increased uptake of Dehydroascorbic Acid (PMID 23396969)
- SLC2A3 protein affects the transport of Dehydroascorbic Acid (PMID 15590689)
- Cytochalasin B inhibits the reaction [Dehydroascorbic Acid results in increased expression of SOD2 protein] (PMID 20166893)
- [Dehydroascorbic Acid co-treated with Lipopolysaccharides] results in increased expression of SOD2 protein (PMID 20166893)

Effects on cell and tissue processes:
- Dehydroascorbic Acid results in decreased L-ascorbic acid transmembrane transport, in U937 Cells, Mitochondria (PMID 25809564)
- [Dehydroascorbic Acid results in decreased L-ascorbic acid transmembrane transport] which results in decreased uptake of Ascorbic Acid, in U937 Cells, Mitochondria (PMID 25809564)
- Dehydroascorbic Acid inhibits the reaction [Ascorbic Acid inhibits the reaction [sodium arsenite results in increased negative regulation of cell population proliferation]], in U937 Cells (PMID 25809564)
- Dehydroascorbic Acid inhibits the reaction [Ascorbic Acid inhibits the reaction [sodium arsenite results in increased negative regulation of mitochondrial membrane potential]], in U937 Cells (PMID 25809564)
- Dehydroascorbic Acid inhibits the reaction [Ascorbic Acid inhibits the reaction [sodium arsenite results in increased negative regulation of oxygen metabolic process]], in U937 Cells (PMID 25809564)
- Dehydroascorbic Acid inhibits the reaction [Ascorbic Acid inhibits the reaction [sodium arsenite results in increased positive regulation of apoptotic DNA fragmentation]], in U937 Cells (PMID 25809564)
